Regulon: EbgR regulon
Organism: Photobacterium profundum SS9
Source: RegPrecise 3
Regulator type: Transcription factor
Regulation mode: repressor
Size: 4 genes in 2 operons
Method: comparative genomics reconstruction; positions are relative to the first gene's start codon
Biological process: Galactosides utilization
Effector: Beta-galactosides
Regulator family: LacI
Regulator locus tag: PBPRA2083
Regulog: EbgR - Vibrionales

Regulated operons:
- ebgR. Site: GATAATTTTACTAAAACATCA at -191 (score 5.3). Genes: ebgR (PBPRA2083): Evolved beta-D-galactosidase transcriptional repressor, LacI family.
- ebgA-ebgC-ygjI. Sites: TTGTATTTTACTAAAATTTAA at -332 (score 5.5); AACAGATTTACCAATTTATTT at -78 (score 4.3); ATTTATTTTACTAAAACTTTA at -65 (score 5.9); AAAACTTTAACTAACATAGCT at -53 (score 4.2). Genes: ebgA (PBPRA2084): Evolved beta-D-galactosidase, alpha subunit; ebgC (PBPRA2085): Evolved beta-D-galactosidase, beta subunit; ygjI (PBPRA2086): predicted beta-galactoside transporter, AAP family.
